MNXR147018: 2-oxo-acid carboxy-lyase (aldehyde-forming)

Reaction: CO2 (MNXM13) + an aldehyde (MNXM277) = 2-Oxo acid (MNXM730326)
Not balanced or not checked.
Compounds:
- CO2 (MNXM13; chebi:16526), CO2, charge 0, SMILES O=C=O
- an aldehyde (MNXM277; chebi:17478), CHO*, charge 0, SMILES [*]C=O
- 2-Oxo acid (MNXM730326; seedM:cpd11625), C2O3*, charge -1, SMILES [*]C(=O)C(=O)[O-]
EC numbers: 4.1.1.1 (pyruvate decarboxylase)

The same reaction in each source database:
- ModelSEED rxn05882 (2-oxo-acid carboxy-lyase (aldehyde-forming); 2-Oxo-acid carboxy-lyase; R00636): H+ + 2-Oxo acid = CO2 + RCHO
